SPRING1
Organism: Homo sapiens
Identifier: Q9H741
Protein name: SREBP regulating gene protein

Regulation collected from pathway and interaction resources:
FOXP3 (Forkhead box protein P3) regulates transcription of SPRING1 [HTRIdb; PMID 20554955]
hsa-miR-1-3p targets the mRNA of SPRING1 [miRecords; PMID 15685193]

Intercellular roles and location: intracellular, secreted, transmembrane